iEC1364_W: Pyruvate metabolism
Organism: Escherichia coli W
11 reactions and 40 genes.
The model file names no subsystems; reactions are grouped by the subsystem or pathway that their identifiers have in BiGG, VMH, KEGG or MetaCyc, so a group may be only a fragment of its pathway.

- Acetate + ATP <=> Acetyl phosphate + ADP in the cytosol. Acetate kinase (EC 2.7.2.15, 2.7.2.1), encoded by tdcD [ECW_m3384] or ackA [ECW_m2485] or purT [ECW_m2023]. Rhea 11354, 11355; KEGG R00315; MetaNetX MNXR95269.
- Acetyl-CoA + Phosphate <=> Acetyl phosphate + Coenzyme A in the cytosol. Phosphotransacetylase (EC 2.3.1.8), encoded by pta [ECW_m2486] or eutD [ECW_m2677]. Rhea 19521, 19523; KEGG R00230; MetaNetX MNXR103319.
- Acetate + ATP + Coenzyme A => Acetyl-CoA + AMP + Diphosphate in the cytosol. Acetyl-CoA synthetase (EC 6.2.1.1), encoded by acs [ECW_m4435]. Rhea 23179, 23178; KEGG R00235; MetaNetX MNXR95413.
- Acetaldehyde + Coenzyme A + Nicotinamide adenine dinucleotide <=> Acetyl-CoA + H+ + Nicotinamide adenine dinucleotide - reduced in the cytosol. Acetaldehyde dehydrogenase (acetylating) (EC 1.2.1.10), encoded by mhpF [ECW_m0429] or adhE [ECW_m1331]. Rhea 23290, 23291; KEGG R00228; MetaNetX MNXR95210.
- Coenzyme A + 2 Flavodoxin semi oxidized + Pyruvate <=> Acetyl-CoA + CO2 + 2 Flavodoxin reduced + H+ in the cytosol. Pyruvate synthase, encoded by (fldA [ECW_m0737] and ydbK [ECW_m1511]) or (fldB [ECW_m3148] and ydbK [ECW_m1511]). MetaNetX MNXR103064.
- Ethanol + Nicotinamide adenine dinucleotide <=> Acetaldehyde + H+ + Nicotinamide adenine dinucleotide - reduced in the cytosol. Alcohol dehydrogenase (ethanol) (EC 1.1.1.71, 1.1.1.1), encoded by adhP [ECW_m1606] or adhE [ECW_m1331] or frmA [ECW_m0434]. Rhea 25292, 25290; KEGG R00754; MetaNetX MNXR95725.
- D-Lactate + Nicotinamide adenine dinucleotide <=> H+ + Nicotinamide adenine dinucleotide - reduced + Pyruvate in the cytosol. D-lactate dehydrogenase (EC 1.1.1.28), encoded by dld [ECW_m2335] or ldhA [ECW_m1514]. Rhea 16370, 16371; KEGG R00704; MetaNetX MNXR101037.
- Coenzyme A + Pyruvate => Acetyl-CoA + Formate in the cytosol. Pyruvate formate lyase (EC 2.3.1.54), encoded by (pflA [ECW_m1012] and pflB [ECW_m1013]) or (pflA [ECW_m1012] and tdcE [ECW_m3383]) or (pflD [ECW_m4307] and pflC [ECW_m4308]) or ((pflA [ECW_m1012] and pflB [ECW_m1013]) and yfiD [ECW_m2808]). Rhea 11847, 11845; KEGG R00212; MetaNetX MNXR102514.
- Formate + H+ => CO2 + Hydrogen in the cytosol. Formate-hydrogen lyase, encoded by (fdhF [ECW_m4445] and (hyfA [ECW_m2704] and hyfB [ECW_m2705] and hyfC [ECW_m2706] and hyfD [ECW_m2707] and hyfE [ECW_m2708] and hyfF [ECW_m2709] and hyfG [ECW_m2710] and hyfH [ECW_m2711] and hyfI [ECW_m2712] and hyfJ [ECW_m2713])) or (fdhF [ECW_m4445] and (hycG [ECW_m2920] and hycF [ECW_m2921] and hycE [ECW_m2922] and hycD [ECW_m2923] and hycC [ECW_m2924] and hycB [ECW_m2925])). Rhea 27611, 27610; MetaNetX MNXR99594. Closed in the default model.
- H+ + Pyruvate => Acetaldehyde + CO2 in the cytosol. Pyruvate decarboxylase (EC 4.1.1.1), encoded by hpaG [ECW_m4713]. Rhea 45487, 45484; KEGG R00224; MetaNetX MNXR103379.
- H+ + Oxaloacetate => CO2 + Pyruvate in the cytosol. Oxaloacetate decarboxylase (EC 4.1.1.3, 1.1.1.38, 1.1.1.40), encoded by eda [ECW_m2024]. Rhea 15641, 15642; KEGG R00217; MetaNetX MNXR102097.

Genes: tdcD, ackA, purT, mhpF, adhE, acs, adhP, frmA, fdhF, hyfA, hyfB, hyfC, hyfD, hyfE, hyfF, hyfG, hyfH, hyfI, hyfJ, hycG, hycF, hycE, hycD, hycC, hycB, dld, ldhA, eda, pflA, pflB, tdcE, pflD, pflC, yfiD, fldA, ydbK, fldB, pta, eutD, hpaG